L-asparagine(in) + Na(+)(in) = L-asparagine(out) + Na(+)(out)
Rhea reaction RHEA:71383

Left side:
- L-asparagine [L-asparagine zwitterion] (inside): CHEBI:58048; formula C4H8N2O3, charge 0; SMILES NC(=O)C[C@H]([NH3+])C(=O)[O-]
- Na(+) [sodium(1+)] (inside): CHEBI:29101; formula Na, charge 1; SMILES [Na+]
Right side:
- L-asparagine [L-asparagine zwitterion] (outside): CHEBI:58048; formula C4H8N2O3, charge 0; SMILES NC(=O)C[C@H]([NH3+])C(=O)[O-]
- Na(+) [sodium(1+)] (outside): CHEBI:29101; formula Na, charge 1; SMILES [Na+]
Reaction SMILES (left to right): NC(=O)C[C@H]([NH3+])C(=O)[O-].[Na+]>>NC(=O)C[C@H]([NH3+])C(=O)[O-].[Na+]
Status: approved, transport across a membrane, chemically balanced.
Gene Ontology function: GO:0140901 L-asparagine:sodium symporter activity
Cross-references: Reactome R-HSA-352059.3; Reactome R-HSA-352108.3; Reactome R-HSA-352119.3

Enzymes curated in Swiss-Prot (28 proteins, 10 organisms):
- Homo sapiens (Human): SLC38A4, Sodium-coupled neutral amino acid transporter 4 (Q969I6; physiological direction right-to-left; experimental; PMID:33928121); SLC38A2, Sodium-coupled neutral amino acid symporter 2 (Q96QD8; physiological direction right-to-left; by similarity); SLC38A1, Sodium-coupled neutral amino acid symporter 1 (Q9H2H9; physiological direction right-to-left; by similarity); SLC6A15, Sodium-dependent neutral amino acid transporter B(0)AT2 (Q9H2J7; experimental; PMID:16226721); SLC38A7, Sodium-coupled neutral amino acid transporter 7 (Q9NVC3; experimental; PMID:28416685)
- Mus musculus (Mouse): Slc6a15, Sodium-dependent neutral amino acid transporter B(0)AT2 (Q8BG16; experimental; PMID:16185194); Slc38a7, Sodium-coupled neutral amino acid transporter 7 (Q8BWH0; by similarity); Slc38a2, Sodium-coupled neutral amino acid symporter 2 (Q8CFE6; physiological direction right-to-left; by similarity); Slc38a1, Sodium-coupled neutral amino acid symporter 1 (Q8K2P7; physiological direction right-to-left; by similarity); Slc38a4, Sodium-coupled neutral amino acid transporter 4 (Q8R1S9; physiological direction right-to-left; by similarity)
- Rattus norvegicus (Rat): Slc6a15, Sodium-dependent neutral amino acid transporter B(0)AT2 (Q08469; by similarity); Slc38a7, Sodium-coupled neutral amino acid transporter 7 (Q6JWR2; by similarity); Slc38a4, Sodium-coupled neutral amino acid transporter 4 (Q9EQ25; physiological direction right-to-left; experimental; PMID:11118514); Slc38a2, Sodium-coupled neutral amino acid symporter 2 (Q9JHE5; physiological direction right-to-left; experimental; PMID:10747860, PMID:10859363); Slc38a1, Sodium-coupled neutral amino acid symporter 1 (Q9JM15; physiological direction right-to-left; experimental; PMID:11692272, PMID:11756489, PMID:12684517)
- Bos taurus (Bovine): SLC38A2, Sodium-coupled neutral amino acid symporter 2 (A2VE31; physiological direction right-to-left; by similarity); SLC38A7, Sodium-coupled neutral amino acid transporter 7 (A7E3U5; by similarity); SLC6A15, Sodium-dependent neutral amino acid transporter B(0)AT2 (Q9XS59; by similarity)
- Danio rerio (Zebrafish) (Brachydanio rerio): slc38a2, Sodium-coupled neutral amino acid symporter 2 (Q5SPB1; physiological direction right-to-left; by similarity); slc38a7, Sodium-coupled neutral amino acid transporter 7 (Q6DEL1; by similarity)
- Gallus gallus (Chicken): SLC38A2, Sodium-coupled neutral amino acid symporter 2 (Q5F468; physiological direction right-to-left; by similarity)
- Pan paniscus (Pygmy chimpanzee) (Bonobo): SLC38A2, Sodium-coupled neutral amino acid symporter 2 (A1YG32; physiological direction right-to-left; by similarity)
- Pongo abelii (Sumatran orangutan) (Pongo pygmaeus abelii): SLC38A1, Sodium-coupled neutral amino acid symporter 1 (Q5R443; physiological direction right-to-left; by similarity); SLC6A15, Sodium-dependent neutral amino acid transporter B(0)AT2 (Q5R9C2; by similarity); SLC38A7, Sodium-coupled neutral amino acid transporter 7 (Q5R9F5; by similarity); SLC38A4, Sodium-coupled neutral amino acid transporter 4 (Q5RE87; physiological direction right-to-left; by similarity)
- Xenopus laevis (African clawed frog): slc38a7, Sodium-coupled neutral amino acid transporter 7 (Q6DFE7; by similarity)
- Xenopus tropicalis (Western clawed frog) (Silurana tropicalis): slc38a2, Sodium-coupled neutral amino acid symporter 2 (Q5XH90; physiological direction right-to-left; by similarity)

Literature: PMID:16226721, PMID:11118514, PMID:16185194, PMID:33928121, PMID:11414754, PMID:12684517
